Organism: Saccharolobus islandicus (strain Y.G.57.14 / Yellowstone #1) (Sulfolobus islandicus)

Sub-pathway: L-threonine from L-aspartate
Step 4 of 5: Homoserine kinase, gene thrB (YG5714_0168), UniProt C3N8M1, EC 2.7.1.39
  L-homoserine + ATP = O-phospho-L-homoserine + ADP + H(+) [RHEA:13985]
  Location: Cytoplasm
  Evidence for the pathway: by sequence model

Pathway: L-threonine biosynthesis (amino-acid biosynthesis) in Saccharolobus islandicus (strain Y.G.57.14 / Yellowstone #1) (Sulfolobus islandicus).
